aspartyl adenylate
Homo sapiens, Comparative Toxicogenomics Database, MeSH C052755

Effects on cell and tissue processes:
- [shuanghuang shengbai affects purine nucleotide metabolic process] which affects the abundance of aspartyl adenylate, in Lung, Cell Line, Tumor (PMID 36933457)
